EC 3.4.24.57: O-sialoglycoprotein endopeptidase

Reaction catalysed:
- Hydrolysis of O-sialoglycoproteins. Cleaves 31-Arg-|-Asp-32 bond in glycophorin A. Does not cleave unglycosylated proteins, desialylated glycoproteins or glycoproteins that are only N-glycosylated
Other names: glycoprotease
Comments:
- Inhibited by EDTA (100 mM) and 1,10-phenanthroline.
- Belongs to peptidase family M22.
Class: Hydrolases (EC 3.-.-.-) > Acting on peptide bonds (peptidases) (EC 3.4.-.-) > Metalloendopeptidases (EC 3.4.24.-)
